MNXR179723: glycosyl transferase family 1 protein

Reaction: GDP (MNXM1103285) + G00004 (MNXM512170) = GDP-alpha-D-mannose (MNXM1104188) + G00003 (MNXM512169)
Not balanced or not checked.
Compounds:
- GDP (MNXM1103285; chebi:58189), C10H12N5O11P2, charge -3, SMILES NC1=NC2=C(N=CN2[C@@H]2O[C@H](COP(=O)([O-])OP(=O)([O-])[O-])[C@@H](O)[C@H]2O)C(=O)N1
- G00004 (MNXM512170; seedM:cpd29763)
- GDP-alpha-D-mannose (MNXM1104188; chebi:57527), C16H23N5O16P2, charge -2, SMILES NC1=NC2=C(N=CN2[C@@H]2O[C@H](COP(=O)([O-])OP(=O)([O-])O[C@H]3O[C@H](CO)[C@@H](O)[C@H](O)[C@@H]3O)[C@@H](O)[C@H]2O)C(=O)N1
- G00003 (MNXM512169; seedM:cpd29762)
EC numbers: 2.4.1.132 (GDP-Man:Man1GlcNAc2-PP-dolichol alpha-1,3-mannosyltransferase)

The same reaction in each source database:
- ModelSEED rxn31287 (glycosyl transferase family 1 protein; R_R05973_c): GDP-mannose + G00003 = GDP + G00004
